CNTFR (ciliary neurotrophic factor receptor)
Signalling relations curated in SPIKE. Organism: Homo sapiens.

- Interacts with: PLSCR1 (IP) [PMID 16189514, 16713569]; APPBP2 (IP) [PMID 16189514]; FYN [PMID 17474147]; NCK1 [PMID 17474147]; ABL1 [PMID 17474147]; KRTAP4-12 (IP) [PMID 16189514, 16713569]; CRK [PMID 17474147]